Causal activity model. Organism: Mus musculus.

1. activity of Hid1 [mutant phenotype: PMID 27751232]
   is causally upstream of or within step 2 (vacuole fusion, non-autophagic) [mutant phenotype: PMID 27751232]

2. vacuole fusion, non-autophagic
   occurs in: secretory granule [PMID 27751232]

3. activity of Hid1 [mutant phenotype: PMID 27751232]
   is causally upstream of or within secretory granule maturation [mutant phenotype: PMID 27751232]

4. activity of Hid1 [mutant phenotype: PMID 27751232]
   is causally upstream of or within step 5 (response to glucose) [mutant phenotype: PMID 27751232]

5. response to glucose
   occurs in: type B pancreatic cell [PMID 27751232]

6. activity of Hid1 [mutant phenotype: PMID 27751232]
   is causally upstream of or within insulin processing [mutant phenotype: PMID 27751232]

7. activity of Hid1 [mutant phenotype: PMID 27751232]
   is causally upstream of or within step 8 (organelle organization) [mutant phenotype: PMID 27751232]

8. organelle organization
   occurs in: secretory granule [PMID 27751232]

Gene products: Hid1

Model: Hid1 mouse PMID:27751232